MetaCyc pathway: the visual cycle (insects)

10 reactions in ModelSEED biochemistry, ordered through shared intermediates.

1. rxn23612 | RXN-13354.c | hn + Metarhodopsins-II <=> Rhodopsins
2. rxn23624 | RXN-13367.c | NADP + All-trans-3-hydroxyretinol-RBPs <=> NADPH + H+ + All-trans-3-hydroxyretinal-RBPs | EC 1.1.1.-
3. rxn23625 | 3-hydroxyretinol isomerase | All-trans-3-hydroxyretinol-RBPs <=> 11-cis-3-hydroxyretinol-RBPs | EC 5.3.3.-
4. rxn23626 | 11-cis-3-hydroxyretinol dehydrogenase | NADP + 11-cis-3-hydroxyretinol-RBPs <=> NADPH + H+ + 11-cis-3-hydroxyretinal-RBPs | EC 1.1.1.-
5. rxn23618 | RXN-13360.c | 11-cis-3-hydroxyretinal-RBPs + Aporhodopsins <=> Retinoid-binding-proteins + Rhodopsins
6. rxn23622 | RXN-13365.c | Metarhodopsins-II + Retinoid-binding-proteins <=> All-trans-3-hydroxyretinal-RBPs + Apo-Rhodopsin-Rh1
7. rxn42276 | unnamed reaction | 11-cis-3-hydroxyretinal-RBPs + Apo-Rhodopsin-Rh1 <=> H2O + H+ + Retinoid-binding-proteins + Rhodopsin-Rh1
8. rxn23620 | RXN-13362.c | hn + Rhodopsin-Rh1 <=> Metarhodopsin-Rh1
9. rxn46146 | unnamed reaction | hn + Metarhodopsin-Rh1 <=> Rhodopsin-Rh1
10. rxn46734 | unnamed reaction | H2O + H+ + Metarhodopsin-Rh1 + Retinoid-binding-proteins <=> All-trans-3-hydroxyretinal-RBPs + Apo-Rhodopsin-Rh1

Classes: Visual Cycles; Vitamin A Biosynthesis; Vitamin Biosynthesis; Cofactor, Prosthetic Group, Electron Carrier, and Vitamin Biosynthesis